Simplified mTOR signaling network with interactions inferred from modeling approaches
Understanding the mTOR signaling pathway via mathematical modeling. Nurgazy Sulaimanov, et al. Wiley Interdiscip Rev Syst Biol Med. 2017 Jul-Aug;9(4):e1379. PMC5573916, F3

Simplified mTOR signaling network with interactions inferred from modeling approaches. Depicted is the crosstalk of mTOR with MAPK signaling pathway. Red dashed edges numbered as circled labels represent the interactions and nodes inferred from modeling approaches. Label 1: PI3K dependent regulation of mTORC2 which is independent of negative feedback from S6K to IRS1. Label 2: Positive regulation of AMPK by IRS1. Label 3: Negative regulation of S6K by mTORC1. Label 4: Gab1 was found to be an important adaptor protein between insulin and MAPK signaling that plays a role of a nonlinear amplifier of mitogenic responses.

Automatic matches of the figure's words to Homo sapiens gene names (unchecked): EGF, EGFR, IRS1, GAB1, TSC2, TSC1
